Regulon: T-box(Val) regulon
Species: Lactobacillus rhamnosus GG
Database: RegPrecise 3
Biological process: Amino acid metabolism
Effector: Val-tRNA
Regulator family: RF00230
Regulog: T-box(Val) - Lactobacillaceae
Regulator type: RNA regulatory element
Size: 2 genes in 2 operons
Method: comparative genomics reconstruction; positions are relative to the first gene's start codon

Regulated operons:
Operon brnQ
  Element: TTCAAAAACGATGAG... at -339 (score 85.9)
  brnQ (LGG_00292): Branched-chain amino acid transport system carrier protein
Operon valS
  Element: CTAATGCAATGATCA... at -332 (score 113.2)
  valS (LGG_01261): Valyl-tRNA synthetase (EC 6.1.1.9)
